DCUN1D1: innate immunity interactions
Curated in InnateDB. Organism: Homo sapiens.

- DCUN1C1 physically associates with CUL5 (physical association). anti tag coimmunoprecipitation, epithelial cell, embryonic kidney cell line, PMID 21145461
- DCUN1D1 physically associates with CUL1 (physical association). anti tag coimmunoprecipitation, epithelial cell, embryonic kidney cell line, PMID 21145461
- DCUN1D1 physically associates with CUL2 (physical association). anti tag coimmunoprecipitation, epithelial cell, embryonic kidney cell line, PMID 21145461
- DCUN1D1 physically associates with CUL3 (physical association). anti tag coimmunoprecipitation, epithelial cell, embryonic kidney cell line, PMID 21145461
- DCUN1D1 physically associates with CUL4B (physical association). anti tag coimmunoprecipitation, epithelial cell, embryonic kidney cell line, PMID 21145461
- DCUN1D1 physically associates with CUL5 (physical association). anti tag coimmunoprecipitation, epithelial cell, embryonic kidney cell line, PMID 21145461